Pathway: phospholipid metabolism
Organism: Francisella philomiragia subsp. philomiragia (strain ATCC 25017 / CCUG 19701 / FSC 153 / O#319-036)

Class: Lipid metabolism

Member: Phosphate acyltransferase, gene plsX (Fphi_1352), UniProt B0TY16, EC 2.3.1.274
  a fatty acyl-[ACP] + phosphate = an acyl phosphate + holo-[ACP] [RHEA:42292]
  Location: Cytoplasm
  Function: Catalyzes the reversible formation of acyl-phosphate (acyl-PO(4)) from acyl-[acyl-carrier-protein] (acyl-ACP). This enzyme utilizes acyl-ACP as fatty acyl donor, but not acyl-CoA.
  Evidence for the pathway: by sequence model
Member: Glycerol-3-phosphate acyltransferase, gene plsY (Fphi_1503), UniProt B0TYY2, EC 2.3.1.275
  an acyl phosphate + sn-glycerol 3-phosphate = a 1-acyl-sn-glycero-3-phosphate + phosphate [RHEA:34075]
  Location: Cell inner membrane; Multi-pass membrane protein
  Function: Catalyzes the transfer of an acyl group from acyl-phosphate (acyl-PO(4)) to glycerol-3-phosphate (G3P) to form lysophosphatidic acid (LPA). This enzyme utilizes acyl-phosphate as fatty acyl donor, but not acyl-CoA or acyl-ACP.
  Evidence for the pathway: by sequence model
